Nat8f5 (MGI:MGI:1916299)
GO-CAM causal activity model. Organism: Mus musculus.

Annotated activities:
- Nat8f5 acts causally upstream of or within heart development [mutant phenotype: PMID 25807483]
- Nat8f5 acts causally upstream of or within negative regulation of cell adhesion [sequence alignment: PMID 11397015]
- Nat8f5 acts causally upstream of or within determination of left/right symmetry [mutant phenotype: PMID 25807483]
Other statements:
- Nat8f5 (located in Golgi apparatus) [sequence alignment: PMID 11397015]
- Nat8f5 (located in endoplasmic reticulum) [sequence alignment: PMID 11397015]
- Nat8f5 (located in not extracellular region) [sequence alignment: PMID 11397015]